Pathway figure: IGF-1 activates a cilium-localized non-canonical GBG signaling pathway that regulates cell cycle progression
Paper: IGF-1 activates a cilium-localized non-canonical Gβγ signaling pathway that regulates cell cycle progression. Celine Yeh, et al. Dev Cell. ;26(4):358-368. PMC3790638, F6
Candidate Homo sapiens genes, from OCR of the figure and alias matching: GNB4, GNB3, GNB1, IGF1R, GNB5, GNB2, IGF1

Caption: (A) Sequential diagram of our proposed signaling pathway. Activated IGF-1R binds to the Gα subunit of the heterotrimeric G protein complex. AGS3 binds and stabilizes GDP-bound Gα. Free Gβγ triggers the release of Tctex-1 from the dynein complex, enabling subsequent phosphorylation of Tctex-1. (B) Spatial diagram of our working model. BB: basal body.
